# Isocitrate lyase (aceA, PA2634); also called ICL, Isocitrase, Isocitratase

Organism: Pseudomonas aeruginosa PAO1
Location: Cytoplasm
General function: Involved in isocitrate lyase activity
Specific function: Catalyzes the formation of succinate and glyoxylate from isocitrate, a key step of the glyoxylate cycle. May be involved in the assimilation of one-carbon compounds via the isocitrate lyase- positive serine pathway

## Pathways
Glyoxylate and dicarboxylate metabolism (pae00630); Metabolic pathways (pae01100); Microbial metabolism in diverse environments (pae01120)

## Metabolites
Glyoxylic acid; Isocitric acid; Succinic acid

## Gene Ontology
Function: carbon-carbon lyase activity; catalytic activity; isocitrate lyase activity; lyase activity; oxo-acid-lyase activity
Process: carboxylic acid metabolic process; cellular metabolic process; metabolic process; organic acid metabolic process; oxoacid metabolic process